Ortholog: ethanolamine utilization cobalamin adenosyltransferase
KEGG ortholog K04032
Symbol: eutT
EC: 2.5.1.154

Reactions catalysed
- ATP + Cob(I)alamin <=> Triphosphate + Cobamide coenzyme (R01492)

Pathways
- Porphyrin metabolism (map00860)
- Metabolic pathways (map01100)
- Biosynthesis of cofactors (map01240)

Functional classification
- Enzymes > 2. Transferases > 2.5  Transferring alkyl or aryl groups, other than methyl groups > 2.5.1  Transferring alkyl or aryl groups, other than methyl groups (only sub-subclass identified to date) > 2.5.1.154  corrinoid adenosyltransferase EutT

Genes in model organisms
- Escherichia coli K-12 MG1655: eutT

Cross-references
- COG: COG4812
- GO: 0008817

References
- Kofoid E et al. The 17-gene ethanolamine (eut) operon of Salmonella typhimurium encodes five homologues of carboxysome shell proteins. J Bacteriol 181:5317-29 (1999) doi:10.1128/JB.181.17.5317-5329.1999
